flavonoid 3'-monooxygenase
Rhea reaction RHEA:16337

Enzyme classification: EC 1.14.14.82, flavonoid 3'-monooxygenase
Equation: a 3'-unsubstituted flavone + reduced [NADPH--hemoprotein reductase] + O2 = a 3'-hydroxyflavone + oxidized [NADPH--hemoprotein reductase] + H2O + H(+)
Left side:
- a 3'-unsubstituted flavone [3'-unsubstituted flavone]: CHEBI:138726; formula C15HO2R9, charge 0; SMILES *c1cc(*)c(-c2oc3c(*)c(*)c(*)c(*)c3c(=O)c2*)c(*)c1*
- reduced [NADPH--hemoprotein reductase]: GENERIC:11964; reactive part FMNH2 (CHEBI:57618)
- O2 [dioxygen]: CHEBI:15379; formula O2, charge 0; SMILES O=O
Right side:
- a 3'-hydroxyflavone [3'-hydroxyflavonoid]: CHEBI:27741; formula C15HO3R9, charge 0; SMILES *c1c(*)c(O)c(*)c(-c2oc3c(*)c(*)c(*)c(*)c3c(=O)c2*)c1*
- oxidized [NADPH--hemoprotein reductase]: GENERIC:11965; reactive part FMN (CHEBI:58210)
- H2O [water]: CHEBI:15377; formula H2O, charge 0; SMILES O
- H(+) [hydron]: CHEBI:15378; formula H, charge 1; SMILES [H+]
Reaction SMILES (left to right): *C1=C(*)C2=C(C(=O)C(*)=C(C3=C(*)C([H])=C(*)C(*)=C3*)O2)C(*)=C1*.CC1=C(C)C=C2C(=C1)NC1=C(NC(=O)NC1=O)N2C[C@H](O)[C@H](O)[C@H](O)COP(=O)([O-])[O-].O=O>>*C1=C(*)C(*)=C2C(=O)C(*)=C(C3=C(*)C(O)=C(*)C(*)=C3*)OC2=C1*.CC1=C(C)C=C2C(=C1)/N=C1/C(=O)[N-]C(=O)N=C1N2C[C@H](O)[C@H](O)[C@H](O)COP(=O)([O-])[O-].[H]O[H].[H+]
Status: approved, chemically balanced.
Gene Ontology function: GO:0016711 flavonoid 3'-monooxygenase activity
Cross-references: MetaCyc FLAVONOID-3-MONOOXYGENASE-RXN; KEGG R03615
General form of 4 reaction(s):
- (2S)-naringenin + reduced [NADPH--hemoprotein reductase] + O2 = (S)-eriodictyol + oxidized [NADPH--hemoprotein reductase] + H2O + H(+) (RHEA:61096)
- (2R,3R)-dihydrokaempferol + reduced [NADPH--hemoprotein reductase] + O2 = (2R,3R)-dihydroquercetin + oxidized [NADPH--hemoprotein reductase] + H2O + H(+) (RHEA:61112)
- kaempferol + reduced [NADPH--hemoprotein reductase] + O2 = quercetin + oxidized [NADPH--hemoprotein reductase] + H2O + H(+) (RHEA:61124)
- apigenin + reduced [NADPH--hemoprotein reductase] + O2 = luteolin + oxidized [NADPH--hemoprotein reductase] + H2O + H(+) (RHEA:79895)

Enzymes curated in Swiss-Prot (5 proteins, 4 organisms):
- Crocosmia x crocosmiiflora (Montbretia) (Crocosmia aurea x Crocosmia pottsii): CYP75B137, Flavonoid 3'-monooxygenase CYP75B137 (A0A4D6Q415; physiological direction left-to-right; experimental; PMID:31004005)
- Oryza sativa subsp. japonica (Rice): CYP75B3, Flavonoid 3'-monooxygenase CYP75B3 (Q7G602; curator inference; PMID:18726614); CYP75B4, Flavonoid 3'-monooxygenase CYP75B4 (Q8LM92; experimental; PMID:26082402)
- Arabidopsis thaliana (Mouse-ear cress): CYP75B1, Flavonoid 3'-monooxygenase (Q9SD85)
- Petunia hybrida (Petunia): CYP75B2, Flavonoid 3'-monooxygenase (Q9SBQ9)

Literature: PMID:26082402, PMID:18726614
